# cation channel sperm-associated auxiliary subunit theta
KEGG ortholog K28861
Symbol: CATSPERQ, TMEM249

Genes in model organisms
Homo sapiens (human): CATSPERQ
